# ribonuclease HI / DNA polymerase III subunit epsilon
KEGG ortholog K14159
Symbol: rnhA-dnaQ
EC: 3.1.26.4, 2.7.7.7

Pathways:
  DNA replication (map03030)
  Mismatch repair (map03430)
  Homologous recombination (map03440)

Functional classification:
  KEGG Orthology (KO) > Brite Hierarchies > Protein families: genetic information processing > DNA replication proteins
  KEGG Orthology (KO) > Brite Hierarchies > Protein families: genetic information processing > DNA repair and recombination proteins
  Enzymes > 2. Transferases > 2.7  Transferring phosphorus-containing groups > 2.7.7  Nucleotidyltransferases > 2.7.7.7  DNA-directed DNA polymerase
  Enzymes > 3. Hydrolases > 3.1  Acting on ester bonds > 3.1.26  Endoribonucleases producing 5'-phosphomonoesters > 3.1.26.4  ribonuclease H
  DNA replication proteins > Prokaryotic type > DNA Replication Elongation Factors > Elongation factors (bacterial) > DNA polymerase III holoenzyme
  DNA replication proteins > Prokaryotic type > DNA Replication Elongation Factors > Elongation factors (bacterial) > RNase H
  DNA repair and recombination proteins > Prokaryotic type > SSBR (single strand breaks repair) > MMR (mismatch excision repair) > DNA polymerase III holoenzyme

Cross-references:
  COG: COG0328 COG0847
  GO: 0004523 0003887

References:
  Dawes SS et al. Cloning, sequence analysis, overproduction in Escherichia coli and enzymatic characterization of the RNase HI from Mycobacterium smegmatis. Gene 165:71-5 (1995) PMID:7489919
  Barbe V et al. Unique features revealed by the genome sequence of Acinetobacter sp. ADP1, a versatile and naturally transformation competent bacterium. Nucleic Acids Res 32:5766-79 (2004) doi:10.1093/nar/gkh910
